MNXR162397: 2 oxobutanoyl coa phosphotransacetylation

Reaction: 2 methylbutanoyl p (MNXM1091713) + CoA (MNXM727276) = (2S)-2-methylbutanoyl-CoA (MNXM1364163) + phosphate (MNXM9)
Not balanced or not checked.

The same reaction in each source database:
- BiGG PTAILE (2 oxobutanoyl coa phosphotransacetylation): Coenzyme A + 2 methylbutanoyl p = Phosphate + 2-Methylbutanoyl-CoA
